# Deleted entry
EC 3.1.6.5
Class: Hydrolases > Acting on ester bonds > Sulfuric-ester hydrolases

Comment
- Deleted entry: sinigrin sulfohydrolase; myrosulfatase

History
- EC 3.1.6.5 created 1961, deleted 1964
